2-Oxosuccinamate (cpd01577) in ModelSEED biochemistry

formula C4H4NO4, charge -1, mass 130.0; SMILES NC(=O)CC(=O)C(=O)[O-]; InChIKey ONGPAWNLFDCRJE-UHFFFAOYSA-M

Synonyms: 2-Oxosuccinamic acid; 3-carbamoyl-2-oxopropanoate; 4-amino-2,4-dioxobutanoate; L-keto-succinamate; L-oxosuccinamate; Oxaloacetamid; Oxaloacetamide; alpha-ketosuccinamate

KEGG C02362; MetaCyc 2-OXOSUCCINAMATE; ChEBI 57735

Formed in:
- L-Asparagine + 2-Oxo acid <=> 2-Oxosuccinamate + Amino acid (rxn05983, EC 2.6.1.14)
- L-Asparagine + 2-Oxo acid <=> 2-Oxosuccinamate + L-Amino acid (rxn05984, EC 2.6.1.14)
- L-Asparagine + 2-Oxo-carboxylates <=> 2-Oxosuccinamate + Amino-Acids-20 (rxn17651, EC 2.6.1.14)
- Glyoxalate + L-Asparagine <=> Glycine + 2-Oxosuccinamate (rxn19210, EC 2.6.1.-)
- L-Asparagine + a 2-oxocarboxylate <=> 2-Oxosuccinamate + L-Amino acid (rxn49307)
- H2O + D-Asparagine + Sulfur-Acceptors <=> NH3 + 2 H+ + 2-Oxosuccinamate + Donor-H2 (rxn50635)
- 2-Oxoglutarate + L-Asparagine <=> L-Glutamate + 2-Oxosuccinamate (rxn53329)
- H2O + O2 + L-Asparagine => NH3 + H2O2 + 2-Oxosuccinamate (rxn55010)
- Pyruvate + L-Asparagine <=> L-Alanine + 2-Oxosuccinamate (rxn56517)
- L-Asparagine + Hydroxypyruvate <=> L-Serine + 2-Oxosuccinamate (rxn56518)
Consumed in:
- H2O + 2-Oxosuccinamate => NH3 + Oxaloacetate (rxn00254, EC 3.5.1.-, 3.5.1.3)
- CoA + 2-Oxosuccinamate => CO2 + H+ + Malonamoyl-CoA (rxn03757)
- 2-Oxosuccinamate + Donor-H2 <=> 2-hydroxysuccinamate + Acceptor (rxn24176)